Organism: Homo sapiens

Regulation collected from pathway and interaction resources:
- ACVR2B (Activin receptor type-2B) acts on [this gene product] [HPRD, Lit-BM-17, PhosphoPoint; PMID 11459935, 23829672]
- FST (Follistatin) inhibits [this gene product] [SIGNOR, Wang; PMID 11459935, 24627466]
- FSTL3 (Follistatin-related protein 3) inhibits [this gene product] [HPRD, SIGNOR, Wang; PMID 12194980, 23038772]
- TCAP (Telethonin) inhibits [this gene product] [HPRD, SPIKE, Wang; PMID 12209887, 16713569]
- Signalling regulators without a cited paper, each inhibits [this gene product]: CAV3 [Wang]
- CEBPD (CCAAT/enhancer-binding protein delta) induces transcription of [this gene product] [ExTRI, GEREDB, SIGNOR; PMID 20844262, 24011072]
- AR (Androgen receptor) regulates transcription of [this gene product] [HTRIdb; PMID 20610535]
- CEBPA (CCAAT/enhancer-binding protein alpha) induces transcription of [this gene product] [ExTRI, NTNU.Curated; PMID 18334608]
- CREB1 (Cyclic AMP-responsive element-binding protein 1) induces transcription of [this gene product] [ExTRI, NTNU.Curated; PMID 24064350]
- FOXO1 (Forkhead box protein O1) induces transcription of [this gene product] [ExTRI, NTNU.Curated, TFactS; PMID 16885393]
- PPARGC1A (Peroxisome proliferator-activated receptor gamma coactivator 1-alpha) represses transcription of [this gene product] [SIGNOR; PMID 23217713]
- SMAD2 (SMAD family member 2) induces transcription of [this gene product] [ExTRI, GEREDB, NTNU.Curated; PMID 16885393]
- SMAD3 (SMAD family member 3) induces transcription of [this gene product] [NTNU.Curated; PMID 16885393]
- SMAD4 (SMAD family member 4) induces transcription of [this gene product] [GEREDB, NTNU.Curated; PMID 16885393]
- SMAD7 (SMAD family member 7) represses transcription of [this gene product] [ExTRI, GEREDB, NTNU.Curated; PMID 16110474]
- Small molecules without a cited paper, each acts on [this gene product]: 5311, 5352062, 6918638 [CancerDrugsDB]
- Binding partners, no direction known: BMP1 [HINT, IntAct; PMID 23829672, 25543063, 33961781]; FURIN [HINT, IntAct; PMID 23829672, 25543063]; [this gene product] [HINT, HPRD, IntAct, Lit-BM-17; PMID 11519824, 23829672, 27625211, 29330193, 32075906]

Intercellular roles and location: extracellular, intracellular, ligand, secreted

Target: MSTN
Identifier: O14793
Protein name: Growth/differentiation factor 8